Geranylgeranyl transferase type-2 subunit alpha (BET4, YJL031C, UniProt Q00618); also called GGTase-II-alpha, Geranylgeranyl transferase type II subunit alpha, PGGT, Type II protein geranyl-geranyltransferase subunit alpha, YPT1/SEC4 proteins geranylgeranyltransferase subunit alpha

Organism: Saccharomyces cerevisiae S288C
EC: 2.5.1.60
General function: Involved in protein prenyltransferase activity
Specific function: Catalyzes the transfer of a geranyl-geranyl moiety from geranyl-geranyl pyrophosphate to proteins having the C-terminal -XCC or -XCXC, where both cysteines may become modified. Acts on YPT1 and SEC4

Metabolites
Pyrophosphate; 2-trans,6-trans,10-trans-geranylgeranyl diphosphate; geranylgeranyl diphosphate

Gene Ontology
Function: transferase activity, transferring alkyl or aryl (other than methyl) groups; prenyltransferase activity; protein prenyltransferase activity; catalytic activity; transferase activity
Process: macromolecule metabolic process; macromolecule modification; protein modification process; protein amino acid lipidation; protein prenylation; protein amino acid prenylation; metabolic process

References
PMID 1651172, PMID 8641269, PMID 12844361, PMID 8232541, PMID 8232542